Pathway: glycolysis
Organism: Paracoccus denitrificans (strain Pd 1222)

Class: Carbohydrate degradation

Sub-pathway: pyruvate from D-glyceraldehyde 3-phosphate
Step 3 of 5: 2,3-bisphosphoglycerate-independent phosphoglycerate mutase, gene gpmI (Pden_2506), UniProt A1B4Z9, EC 5.4.2.12
  (2R)-2-phosphoglycerate = (2R)-3-phosphoglycerate [RHEA:15901]
  Cofactors: Mn(2+)
  Function: Catalyzes the interconversion of 2-phosphoglycerate and 3-phosphoglycerate.
  Evidence for the pathway: by sequence model
Step 4 of 5: Enolase, gene eno (Pden_4060), UniProt A1B9D2, EC 4.2.1.11
  (2R)-2-phosphoglycerate = phosphoenolpyruvate + H2O [RHEA:10164]
  Cofactors: Mg(2+)
  Location: Cytoplasm. Secreted. Cell surface
  Function: Catalyzes the reversible conversion of 2-phosphoglycerate (2-PG) into phosphoenolpyruvate (PEP). It is essential for the degradation of carbohydrates via glycolysis.
  Evidence for the pathway: by sequence model
